Respiration (pathway)

ModelSEED model template for human. Each reaction is followed by the functional roles that bring it into a model.

O2 + 4 Cytochrome c2+ <=> 2 H2O + 4 Cytochrome c3+ (rxn00058; conditional)
  requires: cb-type cytochrome c oxidase subunit IV [EC:1.9.3.1] OR Alternative cytochrome c oxidase polypeptide CoxN (EC 1.9.3.1) OR Cytochrome c oxidase polypeptide II (EC 1.9.3.1) OR Cytochrome c oxidase polypeptide Vb, mitochondrial precursor (EC 1.9.3.1) OR Cytochrome c oxidase polypeptide Va, mitochondrial precursor (EC 1.9.3.1) OR Cytochrome c oxidase subunit CcoP (EC 1.9.3.1) OR Alternative cytochrome c oxidase polypeptide CoxO (EC 1.9.3.1) OR Alternative cytochrome c oxidase polypeptide CoxM (EC 1.9.3.1) OR Cytochrome c oxidase, subunit IV (EC 1.9.3.1) OR Cytochrome c oxidase polypeptide I (EC 1.9.3.1) OR Cytochrome c oxidase subunit 2a (EC 1.9.3.1) OR Cytochrome c oxidase polypeptide VIa-liver, mitochondrial precursor (EC 1.9.3.1) OR Alternative cytochrome c oxidase polypeptide CoxP (EC 1.9.3.1) OR Cytochrome c oxidase polypeptide IV(EC 1.9.3.1) OR Cytochrome c oxidase polypeptide IIA (EC 1.9.3.1) OR Cytochrome c oxidase subunit CcoQ (EC 1.9.3.1) OR Cytochrome c oxidase polypeptide VIIc, mitochondrial precursor (EC 1.9.3.1) OR Cytochrome c oxidase subunit CcoO (EC 1.9.3.1) OR Cytochrome c oxidase subunit CcoN (EC 1.9.3.1) OR Cytochrome c oxidase polypeptide III (EC 1.9.3.1) OR cytochrome-c oxidase (EC 1.9.3.1)
Citrate <=> Isocitrate (rxn00973; conditional)
  requires: Aconitate hydratase small subunit (EC 4.2.1.3) AND Aconitate hydratase 2 (EC 4.2.1.3) AND 2-methylisocitrate dehydratase (EC 4.2.1.99) AND Aconitate hydratase (EC 4.2.1.3) AND Aconitate hydratase large subunit (EC 4.2.1.3)
NADP + H+ + Reducedferredoxin <=> NADPH + Oxidizedferredoxin (rxn05937; conditional)
  requires: Ferredoxin--NADP(+) reductase (EC 1.18.1.2) OR Ferredoxin--NADP(+) reductase, actinobacterial (eukaryote-like) type (EC 1.18.1.2)
NADP + Protein dithiol <=> NADPH + H+ + Protein disulfide (rxn06526; conditional)
  requires: Cytochrome c-type biogenesis protein DsbD, protein-disulfide reductase (EC 1.8.1.8)
NADH + H+ + d-biotin d-sulfoxide <=> H2O + NAD + BIOT (rxn08178; conditional)
  requires: Biotin sulfoxide reductase (EC 1.-.-.-)
NADPH + H+ + Ubiquinone-8 => NADP + Ubiquinol-8 (rxn08977; conditional)
  requires: NAD(P)H-quinone oxidoreductase chain K (EC 1.6.5.2) AND NAD(P)H-quinone oxidoreductase subunit 3 (EC 1.6.5.2) AND NAD(P)H-quinone oxidoreductase chain 5 (EC 1.6.5.2) AND NAD(P)H-quinone oxidoreductase chain J (EC 1.6.5.2) AND NAD(P)H-quinone oxidoreductase chain H (EC 1.6.5.2) AND NAD(P)H-quinone oxidoreductase chain I (EC 1.6.5.2)
0.5 O2 [inside] + 4 H+ [inside] + 2 Cytochrome c2+ [inside] <=> H2O [inside] + 4 H+ [outside] + 2 Cytochrome c3+ [inside] (rxn10043; conditional)
  requires: Cytochrome c oxidase polypeptide I (EC 1.9.3.1) AND Cytochrome c oxidase, subunit IV (EC 1.9.3.1) AND Cytochrome c oxidase polypeptide II (EC 1.9.3.1) AND Cytochrome c oxidase polypeptide III (EC 1.9.3.1)
0.5 O2 [inside] + 4 H+ [inside] + mql7 [inside] => H2O [inside] + 4 H+ [outside] + Menaquinone 7 [inside] (rxn10046; conditional)
  requires: AA3-600 quinol oxidase subunit I AND AA3-600 quinol oxidase subunit IIII AND AA3-600 quinol oxidase subunit II AND AA3-600 quinol oxidase subunit IV
DMSO + Menaquinol 8 <=> H2O + Methyl sulfide + Menaquinone 8 (rxn08354; conditional)
  requires: Anaerobic dimethyl sulfoxide reductase chain B (EC 1.8.99.-) AND Anaerobic dimethyl sulfoxide reductase chain C (EC 1.8.99.-) AND Anaerobic dimethyl sulfoxide reductase chain A (EC 1.8.99.-)
NADPH + H+ + Menaquinone 8 => NADP + Menaquinol 8 (rxn08978; conditional)
  requires: NAD(P)H-quinone oxidoreductase chain K (EC 1.6.5.2) AND NAD(P)H-quinone oxidoreductase subunit 3 (EC 1.6.5.2) AND NAD(P)H-quinone oxidoreductase chain 5 (EC 1.6.5.2) AND NAD(P)H-quinone oxidoreductase chain J (EC 1.6.5.2) AND NAD(P)H-quinone oxidoreductase chain H (EC 1.6.5.2) AND NAD(P)H-quinone oxidoreductase chain I (EC 1.6.5.2)
H+ + (CH3)3NO + Menaquinol 8 <=> H2O + (CH3)3N + Menaquinone 8 (rxn09313; conditional)
  requires: Anaerobic dimethyl sulfoxide reductase chain B (EC 1.8.99.-) AND Anaerobic dimethyl sulfoxide reductase chain C (EC 1.8.99.-) AND Anaerobic dimethyl sulfoxide reductase chain A (EC 1.8.99.-)
NADH [inside] + 3 H+ [inside] + Menaquinone 8 [inside] => NAD [inside] + 2 H+ [outside] + Menaquinol 8 [inside] (rxn10123; conditional)
  requires: (NADH-quinone oxidoreductase subunit 15 (EC 1.6.99.5) AND NADH-quinone oxidoreductase chain F 2 (EC 1.6.99.5)) OR NADH oxidase (EC 1.6.99.3) OR (NAD(P)H-quinone oxidoreductase chain K (EC 1.6.5.2) AND NAD(P)H-quinone oxidoreductase subunit 3 (EC 1.6.5.2) AND NAD(P)H-quinone oxidoreductase chain 5 (EC 1.6.5.2) AND NAD(P)H-quinone oxidoreductase chain J (EC 1.6.5.2) AND NAD(P)H-quinone oxidoreductase chain H (EC 1.6.5.2) AND NAD(P)H-quinone oxidoreductase chain I (EC 1.6.5.2))
DMSO + 2-Demethylmenaquinol 8 <=> H2O + Methyl sulfide + 2-Demethylmenaquinone 8 (rxn08356; conditional)
  requires: Anaerobic dimethyl sulfoxide reductase chain B (EC 1.8.99.-) AND Anaerobic dimethyl sulfoxide reductase chain C (EC 1.8.99.-) AND Anaerobic dimethyl sulfoxide reductase chain A (EC 1.8.99.-)
NADPH + H+ + 2-Demethylmenaquinone 8 => NADP + 2-Demethylmenaquinol 8 (rxn08979; conditional)
  requires: NAD(P)H-quinone oxidoreductase chain K (EC 1.6.5.2) AND NAD(P)H-quinone oxidoreductase subunit 3 (EC 1.6.5.2) AND NAD(P)H-quinone oxidoreductase chain 5 (EC 1.6.5.2) AND NAD(P)H-quinone oxidoreductase chain J (EC 1.6.5.2) AND NAD(P)H-quinone oxidoreductase chain H (EC 1.6.5.2) AND NAD(P)H-quinone oxidoreductase chain I (EC 1.6.5.2)
H+ + (CH3)3NO + 2-Demethylmenaquinol 8 <=> H2O + (CH3)3N + 2-Demethylmenaquinone 8 (rxn09315; conditional)
  requires: Anaerobic dimethyl sulfoxide reductase chain B (EC 1.8.99.-) AND Anaerobic dimethyl sulfoxide reductase chain C (EC 1.8.99.-) AND Anaerobic dimethyl sulfoxide reductase chain A (EC 1.8.99.-)
NADH [inside] + 3.8 H+ [inside] + 2-Demethylmenaquinone 8 [inside] <=> NAD [inside] + 2.8 H+ [outside] + 2-Demethylmenaquinol 8 [inside] (rxn10124; conditional)
  requires: (NADH-quinone oxidoreductase subunit 15 (EC 1.6.99.5) AND NADH-quinone oxidoreductase chain F 2 (EC 1.6.99.5)) OR NADH oxidase (EC 1.6.99.3) OR (NAD(P)H-quinone oxidoreductase chain K (EC 1.6.5.2) AND NAD(P)H-quinone oxidoreductase subunit 3 (EC 1.6.5.2) AND NAD(P)H-quinone oxidoreductase chain 5 (EC 1.6.5.2) AND NAD(P)H-quinone oxidoreductase chain J (EC 1.6.5.2) AND NAD(P)H-quinone oxidoreductase chain H (EC 1.6.5.2) AND NAD(P)H-quinone oxidoreductase chain I (EC 1.6.5.2))